Estrogen signaling pathway (a), PI3K-AKT signaling pathway (b), calcium signaling pathway (c), and cGMP-PKG signaling pathway (d)
Assessing the Anti-inflammatory Mechanism of Reduning Injection by Network Pharmacology. Fuda Xie, et al. Biomed Res Int. 2020;2020:6134098. PMC7758122, F3

Diagram of the estrogen signaling pathway (a), PI3K-AKT signaling pathway (b), calcium signaling pathway (c), and cGMP-PKG signaling pathway (d). Names of each pathway are labeled in the upper left corner. The origin pathway images are downloaded from KEGG. The targets of RDNI are marked in red. UniProt ID of a specific target and the compound(s) binding with it are labeled nearby. Permission is granted by Kanehisa Laboratories to use these KEGG pathway map images.

Possible Mus musculus genes, matched automatically to the figure's text: Ng, Cm, Enc
